Caption: Schematic representation of possible orexinergic mechanisms in synaptic signalling. (A) Postsynaptic orexin signalling mechanisms. Ion fluxes are not shown. The PLC pathway may be active as suggested by some PKC-dependent effects as well as release of the endocannabinoid 2-AG, although there is little direct evidence for IP3-mediated Ca2+ release from ER in neurons. Inhibition of leak/inward rectifier/voltage-gated K+ channels (2P/Kir/Kv) (‘KC’) at least sometimes utilizes the Gq−PLCβ−PKC pathway. PKC could also be involved in the activation of NCX, but NCX may also act passively, driven by Ca2+ elevation (influx or release from ER; forward mode) or Na+ elevation (reverse mode). There also is some evidence for PKC-dependent activation of postsynaptic L-type VGCCs. The putative role of PIP2 is not depicted in the figure: PIP2 is required by NCX, some K+ and other channels, and PLD and cPLAα, and thus hydrolysis of PIP2 (by PLC) would lead to inhibition of these while elevated PIP2 (via, e.g. the PLD pathway) would stimulate these. Different NSCCs may be positively or negatively regulated by PIP2. (B) Presynaptic orexinergic modulation of glutamate- or GABAergic terminal signalling by orexinergic enhancement of VGCC-mediated Ca2+ influx. Indirect evidence suggests that orexin stimulation may be able to trigger transmitter release by depolarization or other means (depicted as NSCC, although not directly identified in this response).
Paper: Orexin/hypocretin receptor signalling cascades. JP Kukkonen, et al. Br J Pharmacol. 2014 Jan;171(2):314-331. PMC3904254, F4
Pathway figure: Possible orexinergic mechanisms in synaptic signalling
